MNXR176433: Icp55

Reaction: L-Cysteine-Desulfurases-with-Prosequence (MNXM18893) = Peptides (MNXM588971) + an [L-cysteine desulfurase] (MNXM6308)
Not balanced or not checked.
EC numbers: 3.4.11.26 (intermediate cleaving peptidase 55)

The same reaction in each source database:
- ModelSEED rxn22942 (Icp55; RXN-12488.c; intermediate cleaving peptidase 55; intermediate cleaving peptidase 55 kDa): L-Cysteine-Desulfurases-with-Prosequence = L-Cysteine-Desulfurases + Peptides
- ModelSEED rxn22943 (Icp55; RXN-12488.m; intermediate cleaving peptidase 55; intermediate cleaving peptidase 55 kDa): L-Cysteine-Desulfurases-with-Prosequence = L-Cysteine-Desulfurases + Peptides
- ModelSEED rxn22944 (Icp55; RXN-12488.n; intermediate cleaving peptidase 55; intermediate cleaving peptidase 55 kDa): L-Cysteine-Desulfurases-with-Prosequence = L-Cysteine-Desulfurases + Peptides
